# Respiratory chain complex I (intermediate II/230kD), mitochondrial

Organism: Homo sapiens
Source: CORUM
Cell line: primary skin fibroblasts; muscle mitochondria from patients
Purification: far western blotting; blue native page
Reference: PMID 12941961

Complex I is the first multiprotein complex of the OXPHOS system and participates in the formation of a proton gradient across the inner mitochondrial membrane coupled to transfer of electrons from NADH to ubiquinone.

Subunits (3):
- NDUFV2 (NADH:ubiquinone oxidoreductase core subunit V2): NADH dehydrogenase [ubiquinone] flavoprotein 2, mitochondrial
- NDUFS7 (NADH:ubiquinone oxidoreductase core subunit S7): NADH dehydrogenase [ubiquinone] iron-sulfur protein 7, mitochondrial
- NDUFS4 (NADH:ubiquinone oxidoreductase subunit S4): NADH dehydrogenase [ubiquinone] iron-sulfur protein 4, mitochondrial

Synonyms: NADH:ubiquinone oxidoreductase (EC 1.6.5.3) subcomplex II
Functions: mitochondrial inner membrane; oxidative phosphorylation; aerobic respiration; respiratory electron transport chain; protein-containing complex assembly; proton transmembrane transport
